SynGO synapse annotation of Dlg3
Organism: Rattus norvegicus
Type: Gene Ontology causal activity model
Rationale: SAP102 localizes to the postsynaptic density of excitatory synapses in CA1 neurons of the adult (P37) rat hippocampus (Figure 1D-E). Distinct from PSD-95, SAP102 is not palmitoylated nor anchored in the PSD-membrane, and can therefore localize to both the PSD and cytoplasm within dendritic spines. The median value for the location of SAP102 is 24.2nm from the postsynaptic membrane. SAP102 is more generally distributed in the cytoplasm between 50 and 250 nm from the postsynaptic membrane. Antibodies used in electron microscopy analyses were validated by western blot analysis of rat hippocampus and ectopic expressing in HEK cells (Figure 1) and immunogold labeling in CA1 stratum radiatum of the rat hippocampus over the course of development (Figure 4B).. Experimental description: Electron microscopy: rat hippocampus, P37, CA1 stratum radiatum

Annotated activities:
1. activity of Dlg3 [electron microscopy, immunodetection assay: PMID 20357126]
   occurs in: postsynaptic density, intracellular component (part of glutamatergic synapse (part of hippocampal formation)) [PMID 20357126]

Gene products: Dlg3